# References for The Toxoplasm Pore-forming Peptide (TPP) Family (TC 1.A.148)

Bitew, M.A., P.S. Gaete, C. Swale, P. Maru, J.E. Contreras, and J.P.J. Saeij. (2024). Two putative pore-forming proteins, GRA47 and GRA72, influence small molecule permeability of the parasitophorous vacuole. mBio 15: e0308123.
Jastrab, J.B. and K.H. Darwin. (2015). Bacterial Proteasomes. Annu. Rev. Microbiol. 69: 109-127.